Candidate Homo sapiens genes, from OCR of the figure and alias matching: MIR15A, MIR15B, FYN, EGFR, DECR1, MAPK8, MAPK9, MAPK10, YES1, GDE1, FAS

Caption: Hyperosmotic hepatocyte shrinkage induces Nox-driven generation of ROS through a signaling pathway involving endosomal acidification, acidic sphingomyelinase activation, ceramide-dependent PKCζ activation and serine phosphorylation of p47phox, the regulatory subunit of Nox. ROS formation activates JNK which may directly or indirectly regulate transcription factors being required for the regulation of apoptotic genes and the biogenesis of the miR-15/107 family. Activated miRNAs in turn repress anti-apoptotic genes on a posttranscriptional level. In contrast to the short term signaling pathway towards CD95 activation (involving EGFR activation, EGFR/CD95 association, CD95 tyrosine phosphorylation and oligomerization, translocation of the CD95/EGFR complex to the plasma membrane and recruitment of the death-inducing signaling complex), miR-15a/b/-16 upregulation is a long-term proapoptotic regulatory mechanism. Furthermore, ROS is generated by benzylamine through the monoamine oxidase reaction and may inhibit the expression of anti-apoptotic genes.
Paper: Hyperosmotic stress activates the expression of members of the miR-15/107 family and induces downregulation of anti-apoptotic genes in rat liver. David Santosa, et al. Sci Rep. 2015;5:12292. PMC4508667, F12
Pathway figure: Hyperosmotic stress activates the expression of members of the miR-15/107 family and induces downregulation of anti-apoptotic genes in rat liver
